A compound

[Properties]
  Formula: C17H21NO3
  Exact mass: 287.1521
  Mol weight: 287.35

[Classification]
  Narcotics and psychotropics in Japan [br08308.html] > Narcotics by Control Act Article 2 Table 1 (76 substances)

This compound is Dihydromorphine.
KEGG compound C11782

[Cross-references]
  CAS: 509-60-4
  PubChem: 13946
  ChEBI: 4575
  J-GLOBAL: J6.251K
